TSPO: pathway-derived functional interactions
Reactome functional interaction network. Organism: Homo sapiens.

- TSPO is functionally linked, without direction, to [same complex] TSPOAP1.